TRNA modification in Buchnera aphidicola subsp. Acyrthosiphon pisum (strain 5A)

Class: tRNA modification

Member: Sulfur carrier protein TusA, gene tusA (BUAP5A_440), UniProt B8D9M5
  Location: Cytoplasm
  Function: Sulfur carrier protein involved in sulfur trafficking in the cell. Part of a sulfur-relay system required for 2-thiolation during synthesis of 2-thiouridine of the modified wobble base 5-methylaminomethyl-2-thiouridine (mnm(5)s(2)U) in tRNA. Interacts with IscS and stimulates its cysteine desulfurase activity. Accepts an activated sulfur from IscS, which is then transferred to TusD, and thus determines the direction of sulfur flow from IscS to 2-thiouridine formation. Also appears to be involved in sulfur transfer for the biosynthesis of molybdopterin.
  Evidence for the pathway: by sequence model
